Pathway: thiamine diphosphate biosynthesis
Organism: Escherichia coli O139:H28 (strain E24377A / ETEC)

Class: Cofactor biosynthesis

Member: Phosphomethylpyrimidine synthase, gene thiC (EcE24377A_4536), UniProt A7ZUK9, EC 4.1.99.17
  5-amino-1-(5-phospho-beta-D-ribosyl)imidazole + S-adenosyl-L-methionine = 4-amino-2-methyl-5-(phosphooxymethyl)pyrimidine + CO + 5'-deoxyadenosine + formate + L-methionine + 3 H(+) [RHEA:24840]
  Cofactors: [4Fe-4S] cluster
  Evidence for the pathway: by sequence model
Member: Thiazole synthase, gene thiG (EcE24377A_4532), UniProt A7ZUK5, EC 2.8.1.10
  [ThiS sulfur-carrier protein]-C-terminal-Gly-aminoethanethioate + 2-iminoacetate + 1-deoxy-D-xylulose 5-phosphate = [ThiS sulfur-carrier protein]-C-terminal Gly-Gly + 2-[(2R,5Z)-2-carboxy-4-methylthiazol-5(2H)-ylidene]ethyl phosphate + 2 H2O + H(+) [RHEA:26297]
  Location: Cytoplasm
  Function: Catalyzes the rearrangement of 1-deoxy-D-xylulose 5-phosphate (DXP) to produce the thiazole phosphate moiety of thiamine. Sulfur is provided by the thiocarboxylate moiety of the carrier protein ThiS. In vitro, sulfur can be provided by H(2)S.
  Evidence for the pathway: by sequence model
Member: tRNA sulfurtransferase, gene thiI (EcE24377A_0455), UniProt A7ZIH7, EC 2.8.1.4
  [ThiI sulfur-carrier protein]-S-sulfanyl-L-cysteine + a uridine in tRNA + 2 reduced [2Fe-2S]-[ferredoxin] + ATP + H(+) = [ThiI sulfur-carrier protein]-L-cysteine + a 4-thiouridine in tRNA + 2 oxidized [2Fe-2S]-[ferredoxin] + AMP + diphosphate [RHEA:24176]
  [ThiS sulfur-carrier protein]-C-terminal Gly-Gly-AMP + S-sulfanyl-L-cysteinyl-[cysteine desulfurase] + AH2 = [ThiS sulfur-carrier protein]-C-terminal-Gly-aminoethanethioate + L-cysteinyl-[cysteine desulfurase] + A + AMP + 2 H(+) [RHEA:43340]
  Location: Cytoplasm
  Evidence for the pathway: by sequence model

Sub-pathway: 4-methyl-5-(2-phosphoethyl)-thiazole from 5-(2-hydroxyethyl)-4-methylthiazole
Step 1 of 1: Hydroxyethylthiazole kinase, gene thiM (EcE24377A_2392), UniProt A7ZNS3, EC 2.7.1.50
  5-(2-hydroxyethyl)-4-methylthiazole + ATP = 4-methyl-5-(2-phosphooxyethyl)-thiazole + ADP + H(+) [RHEA:24212]
  Cofactors: Mg(2+)
  Function: Catalyzes the phosphorylation of the hydroxyl group of 4-methyl-5-beta-hydroxyethylthiazole (THZ).
  Evidence for the pathway: by sequence model

Sub-pathway: thiamine phosphate from 4-amino-2-methyl-5-diphosphomethylpyrimidine and 4-methyl-5-(2-phosphoethyl)-thiazole
Step 1 of 1: Thiamine-phosphate synthase, gene thiE (EcE24377A_4535), UniProt A7ZUK8, EC 2.5.1.3
  2-[(2R,5Z)-2-carboxy-4-methylthiazol-5(2H)-ylidene]ethyl phosphate + 4-amino-2-methyl-5-(diphosphooxymethyl)pyrimidine + 2 H(+) = thiamine phosphate + CO2 + diphosphate [RHEA:47844]
  2-(2-carboxy-4-methylthiazol-5-yl)ethyl phosphate + 4-amino-2-methyl-5-(diphosphooxymethyl)pyrimidine + 2 H(+) = thiamine phosphate + CO2 + diphosphate [RHEA:47848]
  4-methyl-5-(2-phosphooxyethyl)-thiazole + 4-amino-2-methyl-5-(diphosphooxymethyl)pyrimidine + H(+) = thiamine phosphate + diphosphate [RHEA:22328]
  Cofactors: Mg(2+)
  Function: Condenses 4-methyl-5-(beta-hydroxyethyl)thiazole monophosphate (THZ-P) and 2-methyl-4-amino-5-hydroxymethyl pyrimidine pyrophosphate (HMP-PP) to form thiamine monophosphate (TMP).
  Evidence for the pathway: by sequence model

Sub-pathway: thiamine phosphate from thiamine
Step 1 of 1: Thiamine kinase, gene thiK (EcE24377A_1228), UniProt A7ZKL0, EC 2.7.1.89
  thiamine + ATP => thiamine phosphate + ADP + H(+) [RHEA:12012]
  Function: Catalyzes the ATP-dependent phosphorylation of thiamine to thiamine phosphate. Is involved in thiamine salvage.
  Evidence for the pathway: by sequence model
